Pathway figure: Cancer Stem Cell Niche: How Essential is the Niche in Regulating Stemness of Tumor Cells?
Paper: The Cancer Stem Cell Niche: How Essential is the Niche in Regulating Stemness of Tumor Cells?. Vicki Plaks, et al. Cell Stem Cell. ;16(3):225-238. PMC4355577, Fig. 2
Possible Homo sapiens genes, matched automatically to the figure's text: TAM, IL4, VEGFA, MSC, CXCL12, IL6, MMP10, TNC, HGF, MMP9, MMP2, MMP3

Caption: Cancer stem cell (CSCs) are metastatic cancer cells that can self-renew. Their plasticity and dormancy correlates with their therapeutic resistance. By secreting CXCL12, IL6, and IL8, mesenchymal stem cells (MSCs) promote cancer cell stemness through upregulating NF-κB while CSCs secrete IL6 to attract more MSCs. They also produce the antagonist, Gremlin 1, to promote the undifferentiated state. Surrounding tumor cells produce IL4 to accumulate TH2, which produces TNFα to upregulate the NF-κB signaling pathway and facilitates a pro-tumor microenvironment. In such a microenvironment, tumor cells produce M-CSF, GM-CSF and G-CSF to induce expansion of tumor-associated macrophages (TAMs), myeloid-derived suppressor cells (MDSCs), tumor-associated neutrophils (TANs) and dendritic cells (DCs). TAM produces TNFα and TGF-β to promote NF-κB dependent or TGF-β dependent EMT and thus enhance CSC plasticity. TGF-β can also directly interact with NF-κB signaling pathways to further enhance cancer cell stemness. In addition, TGF-β produced by TAMs accumulates Treg cells. In addition, TAM, TReg and the hypoxic environment inhibit immunosurveillance by inhibiting CD8+ T cell and NK cells cytotoxicity and macrophage phagocytosis. A subset of anti-tumor stimulatory DCs necessary for T-cell-mediated tumor rejection is kept away from the niche. Furthermore, hypoxia increases ROS, which promotes cell survival and induces EMT through the TGF-β signaling pathway. Both hypoxia and ROS induce CSCs to express HIF-1α, directly promote EMT. Moreover, hypoxia also inhibits cell proliferation by downregulating c-Myc expression, enhancing stemness. Hypoxia further promotes cancer cell stemness by promoting an undifferentiated state through TGF-β and WNT signaling pathways. Under hypoxia, endothelial cells produce TF to promote angiogenesis. CSCs and cancer-associated fibroblasts (CAFs) produce CXCL12 to promote angiogenesis, and hypoxia causes both CSCs and endothelial cells to produce VEGF, which further induces angiogenesis. CAFs produce TNC and HGF to enhance WNT and NOTCH signaling for CSC maintenance. CAFs also produce MMP2, 3, and 9. Along with the MMP10 produced by CSCs, those MMPs promote ECM degradation and remodeling which enhances EMT and CSC state. Of note, this figure does not provide spatial information as to the exact localization of CSCs and niche cells.
